Type: protein
Organism: Homo sapiens

Targets:
1. [this protein] down-regulates the activity of EGFR by dephosphorylation at Tyr1016. PMID 21262974
2. [this protein] down-regulates the activity of ERBB2 by dephosphorylation at Tyr877, Tyr1221. PMID 21262974
3. [this protein] down-regulates the activity of ERK1/2 (protein family) by dephosphorylation. PMID 10224087
4. [this protein] down-regulates the activity of Gbeta (protein family) by dephosphorylation. PMID 10224087
5. [this protein] down-regulates the activity of MAPK1 by dephosphorylation at Tyr187. PMID 10224087
6. [this protein] down-regulates the activity of MAPK3 by dephosphorylation at Tyr204. PMID 10224087, PMID 12840032
7. [this protein] down-regulates the activity of NPM1 by dephosphorylation. PMID 33777934
8. [this protein] down-regulates the activity of PTK2 by dephosphorylation. PMID 28759036
9. [this protein] down-regulates the activity of STAT3 by dephosphorylation. PMID 32475380

Regulator: DUSP3
Identifier: P51452
Protein name: Dual specificity protein phosphatase 3